Organism: Shewanella loihica (strain ATCC BAA-1088 / PV-4)

Sub-pathway: glycine from L-threonine
Step 1 of 2: L-threonine 3-dehydrogenase, gene tdh (Shew_3710), UniProt A3QJC8, EC 1.1.1.103
  L-threonine + NAD(+) = (2S)-2-amino-3-oxobutanoate + NADH + H(+) [RHEA:13161]
  Cofactors: Zn(2+)
  Location: Cytoplasm
  Function: Catalyzes the NAD(+)-dependent oxidation of L-threonine to 2-amino-3-ketobutyrate.
  Evidence for the pathway: by sequence model

Pathway: L-threonine degradation via oxydo-reductase pathway (amino-acid degradation) in Shewanella loihica (strain ATCC BAA-1088 / PV-4).
